Automatic matches of the figure's words to Homo sapiens gene names (unchecked): CFH, TRAF6, IRAK1, IRAK2
Automatic matches of the figure's words to Mus musculus gene names (unchecked): Cfh, Traf6, Irak1, Irak2

Caption: MicroRNA involvement in the inflammation, innate immunity, and oxidative stress pathways in AD and cancer. This pathway has been validated by several studies in AD; however, additional evidence from cancer research points to more molecules which may be involved. Blue lines indicate interactions and effects found in AD research, orange lines indicate interactions and effects found in cancer research, and black lines indicate findings common to both diseases. Dashed lines indicate downstream effects.
Paper: Functional microRNAs in Alzheimer’s disease and cancer: differential regulation of common mechanisms and pathways. Kelly N. Holohan, et al. Front Genet. 2012;3:323. PMC3547332, F5
Pathway figure: MicroRNA involvement in the inflammation, innate immunity, and oxidative stress pathways in AD and cancer
